Relations of Homo sapiens NAT14 in Comparative Toxicogenomics Database, through Pathway Commons

NAT14 is affected by 17beta-estradiol [PMID 31614463]; Copper [PMID 20971185, 24690739]; N-Nitrosopyrrolidine [PMID 32234424]; acrylamide [PMID 32763439]; benzo[a]pyrene [PMID 27901495]; cisplatin [PMID 27594783]; cyclosporin A [PMID 25562108]; disulfiram [PMID 24690739]; diuron [PMID 35967413]; methylarsonous acid [PMID 23487506]; methylmercury chloride [PMID 28001369]; quercetin [PMID 21632981]; rotenone [PMID 29955902]; sodium arsenite [PMID 17879257]; sulforaphane [PMID 31838189]; sunitinib [PMID 31533062]; valproic acid [PMID 23179753, 25979313, 27188386, 29154799].